Organism: Escherichia coli K-12 MG1655
EC: 4.1.2.-
Location: Cytoplasm (Probable)
General function: Involved in catalytic activity
Specific function: D-fructose 6-phosphate = glycerone + D- glyceraldehyde 3-phosphate

Metabolites
D-Glyceraldehyde 3-phosphate; Dihydroxyacetone; Fructose 6-phosphate

Gene Ontology
Function: catalytic activity
Process: carbohydrate metabolic process; metabolic process; primary metabolic process

References
PMID 8265357, PMID 9278503, PMID 16738553, PMID 7773398, PMID 11120740

Protein: Fructose-6-phosphate aldolase 2 (fsaB, b3946, UniProt P32669)